7-dehydrocholesterol
Homo sapiens, Comparative Toxicogenomics Database, MeSH C016705

Interactions in context:
- [BM 15766 results in decreased activity of DHCR7 protein] which results in increased abundance of 7-dehydrocholesterol (PMID 16365879, 16824767)
- DHCR7 mutant form results in increased abundance of 7-dehydrocholesterol (PMID 16446309)
- DHCR7 results in increased reduction of 7-dehydrocholesterol (PMID 15896653)

Effects on cell and tissue processes:
- 7-dehydrocholesterol results in increased cellular response to UV-B, in Foreskin, Epidermis, Keratinocytes, Cells, Cultured (PMID 16365879)
- [7-dehydrocholesterol results in increased cellular response to UV-B] which results in increased expression of CYP24A1 mRNA, in Foreskin, Epidermis, Keratinocytes, Cells, Cultured (PMID 16365879)
- [Aripiprazole results in decreased cholesterol biosynthetic process] which results in increased abundance of 7-dehydrocholesterol, in Fibroblasts, Cells, Cultured (PMID 29698737)
- [Aripiprazole results in decreased cholesterol biosynthetic process] which results in increased abundance of 7-dehydrocholesterol, in A549 Cells (PMID 29698737)
- [Aripiprazole results in decreased cholesterol biosynthetic process] which results in increased abundance of 7-dehydrocholesterol, in Bronchi, Epithelial Cells, Cell Line, Transformed (PMID 31476115)
- [brexpiprazole results in decreased cholesterol biosynthetic process] which results in increased abundance of 7-dehydrocholesterol, in Fibroblasts, Cells, Cultured (PMID 29698737)
- [cariprazine results in decreased cholesterol biosynthetic process] which results in increased abundance of 7-dehydrocholesterol, in Fibroblasts, Cells, Cultured (PMID 29698737)
- [cariprazine results in decreased cholesterol biosynthetic process] which results in increased abundance of 7-dehydrocholesterol, in A549 Cells (PMID 29698737)
- [trans-1,4-Bis(2-chlorobenzaminomethyl)cyclohexane Dihydrochloride results in decreased cholesterol biosynthetic process] which results in increased abundance of 7-dehydrocholesterol, in Fibroblasts, Cells, Cultured (PMID 29698737)
- [trans-1,4-Bis(2-chlorobenzaminomethyl)cyclohexane Dihydrochloride results in decreased cholesterol biosynthetic process] which results in increased abundance of 7-dehydrocholesterol, in A549 Cells (PMID 29698737)
- [trans-1,4-Bis(2-chlorobenzaminomethyl)cyclohexane Dihydrochloride results in decreased cholesterol biosynthetic process] which results in increased abundance of 7-dehydrocholesterol, in Bronchi, Epithelial Cells, Cell Line, Transformed (PMID 31476115)
